dpysl3 (ZFIN:ZDB-GENE-050720-2)
GO-CAM causal activity model. Organism: Danio rerio.

Annotated activities:
- dpysl3 acts causally upstream of or within axonogenesis [genetic interaction: PMID 30034463]
- dpysl3 acts causally upstream of or within peripheral nervous system neuron axonogenesis [mutant phenotype: PMID 21108318]
- dpysl3 acts causally upstream of or within axon guidance [mutant phenotype: PMID 30034463]